NLRP12-mediated inhibition of canonical NFKB and ERK signaling pathways in response to Salmonella infection
Salmonella exploits NLRP12-dependent innate immune signaling to suppress host defenses during infection. Md. Hasan Zaki, et al. Proc Natl Acad Sci U S A. 2014 Jan 7;111(1):385-390. PMC3890849, Fig. 6

Model for NLRP12-mediated inhibition of canonical NF-κB and ERK signaling pathways in response to Salmonella infection. Salmonella infection of host macrophages leads to the activation of TLRs, which induces signal transduction via MyD88 and/or Toll or interleukin-1 receptor domain-containing adaptor inducing interferon-β (Trif) to activate NF-κB and ERK. Phosphorylation of IκBα and subsequent degradation of IκBα (an inhibitor of NF-κB) enables the translocation of NF-κB into the nucleus. ERK, as part of the MAPK pathway, is also phosphorylated. Both NF-κB and ERK activation lead to transcription of genes encoding proinflammatory cytokines and antimicrobial molecules, including iNOS, TNF-α, IL-6, and KC. During S. typhimurium infection, NLRP12 responds to an unknown activator and mediates the inhibition of IκBα and ERK phosphorylation, which results in a reduction in the levels of proinflammatory cytokines and antimicrobial molecules and a decreased capacity to control the replication and spread of S. typhimurium in the host cell. LRRs, leucine-rich repeats; NBD, nucleotide-binding domain; PYD, pyrin domain; SCV, Salmonella-containing vacuole.
